Cardiovascular Effects of Erythropoietin: An Update
Cardiovascular Effects of Erythropoietin: An Update. Anantha Vijay R. Santhanam, et al. Adv Pharmacol. ;60:257-285. PMC3907121, F1

Binding of EPO to either the homodimeric EPO-receptor (EPOR) complex or the heterotrimeric EPOR-βCR complex first activates Janus tyrosine kinase 2 (Jak2). Phosphorylation and activation of Jak2 recruits secondary messengers and activates secondary signaling pathways including phosphatidylinositol 3-kinase (PI3K), mitogen-activated protein kinase (MAPK), and nuclear factor-κB. Some of the pathways mediating EPO-mediated protection are similar to those mediating erythropoiesis or neuroprotection. In particular, EPO-mediated inhibition of apoptosis involves activation of protein kinase B/Akt to inhibit caspase-9 or activate nuclear factor kappa B (NFκB) or inhibit Bad, or stimulate signal transducer and activator of transcription (STAT), or MAPK pathway to increase anti-apoptotic messengers in the mitochondria including Bcl-2 and Bcl-xL. The most common pathway for EPO-mediated cardioprotection as well as vascular protection is EPO-induced augmentation of nitric oxide (NO) production by PI3K/Akt phosphorylation and activation of endothelial nitric oxide synthase (eNOS). EPO is also shown to regulate intracellular Ca2+ by activating phospholipase C (PLC).

Candidate Homo sapiens genes, from OCR of the figure and alias matching: EPOR, EPO, BCR, JAK2, GRB2, STAT3, BAD
